Targeting Amino Acid Metabolic Vulnerabilities in Myeloid Malignancies
Targeting Amino Acid Metabolic Vulnerabilities in Myeloid Malignancies. Livingstone Fultang, et al. Front Oncol. 2021;11:674720. PMC8174708, F1

Amino acid metabolic pathways. Serine, Glycine metabolic pathway represents a significant glycolysis deviation pathway in cancer. Overexpression of phosphoglycerate dehydrogenase (PHGDH) drives conversion of 3-phosphoglycerate (3PG) to 3-phosphohydroxypyurvate (3PP). 3PP is aminated to 3-phosphoserine (3PS) by phosphoserine aminotransferase (PSAT). 3PP is subsequently hydrolyzed to serine by phosphoserine phosphatase (PSPH). Serine hydroxy methyltransferase (SHMT) simultaneously catalyzes the conversion of serine to glycine and tetrahydrofolate (THF) to 5,10 methyltetrahydrofolate (5,10mTHF). Methyltetrahydrofolate reductase (MTHFR) catalyzes the reduction of 5,10mTHF to 5mTHF which is critical for the re-methylation of homocysteine to methionine by methionine synthase (MS). MS requires Vitamin B12 as cofactor which must be converted to its co-factorial form by methionine synthase reductase (MTRR). Methionine adenosyl-transferase (MAT) isoenzymes catalyze the conversion of methionine to S-adenosyl methionine (SAM) in an ATP-dependent reaction. SAM is the universal donor of methyl units to several methyl transferases (MTs) in the cell and thus regulates several methylation sensitive reactions such as DNA, RNA, or histone methylation. S-adenosyl homocysteine (SAH) is hydrolyzed to homocysteine for methionine resynthesis by SAH hydrolase (SAHH). Some homocysteine can be deviated to the transulfuration pathway for the generation of cysteine. Homocysteine is first converted to cystathionine by cystathionine beta synthase (CBS) and subsequently to cysteine by cystathionine γ-lyase (CTH). Some SAMs are deviated for the synthesis of polyamines. S-adenosyl methionine decarboxylase (AMD1) catalyzes the transfer of aminopropyl groups from SAM to putrescine to generate spermidine and 5-methionineadenosine (MTA). Methionine can be salvaged from this reaction by 5-methionineadenosine phosphorylase (MTAase). ODC, Ornithine decarboxylase; OTC, Ornithine transcarbamylase; ARG, Arginase; ASS, Argininosunicate synthase, AS, Argininosuccinate; ASL, argininosuccinate lyase. Specific enzyme inhibitors (highlighted in red) are discussed in the main text.

Possible Homo sapiens genes, matched automatically to the figure's text: PSPH, MTRR, MTHFR, CTH, CBS, HLA-DRB1, ASL
